ModelSEED biochemistry: compounds

[Ribulose-1,5-bisphosphate-carboxylase]-lysine (cpd12870): formula C7H14N3O2R2, charge 1, mass 173.0; SMILES *NC(=O)[C@H](CCCC[NH3+])NC(*)=O; KEGG C06403; reaction: S-Adenosyl-L-methionine + [Ribulose-1,5-bisphosphate-carboxylase]-lysine <=> S-Adenosyl-homocysteine + H+ + [Ribulose-1,5-bisphosphate-carboxylase]-N6-methyl-L-lysine (rxn06871)
[Ribulose-1,5-bisphosphate-carboxylase]-N6-methyl-L-lysine (cpd12871): formula C8H16N3O2R2, charge 1, mass 187.0; SMILES *NC(=O)[C@H](CCCC[NH2+]C)NC(*)=O; KEGG C06404; reaction: S-Adenosyl-L-methionine + [Ribulose-1,5-bisphosphate-carboxylase]-lysine <=> S-Adenosyl-homocysteine + H+ + [Ribulose-1,5-bisphosphate-carboxylase]-N6-methyl-L-lysine (rxn06871)
Flavoprotein (cpd12874): KEGG C06411
Palmitoyl-protein (cpd12875): KEGG C06412; reaction: Palmitate + Protein <=> H2O + Palmitoyl-protein (rxn06032)
1,3-Diacylglycerol (cpd12877): formula C5H6O5R2, charge 0, mass 148.0; SMILES *C(=O)OCC(O)COC(*)=O; synonyms 1-3-Diglycerides; a 1,3-DAG; a 1,3-diacyl-sn-glycerol; a 1,3-diglyceride; KEGG C06437; MetaCyc 1-3-Diglycerides; reaction: H2O + 1,3-Diacylglycerol <=> Fatty-Acids + Monoacylglycerols (rxn44196)
L-Seryl-tRNA (cpd12880): 
L-Selenocysteinyl-tRNA (cpd12881): 
Oxidized dithioerythritol (cpd12882): formula C4H8O2S2, charge 0, mass 152.0; SMILES O[C@@H]1CSSC[C@@H]1O; InChIKey YPGMOWHXEQDBBV-ZXZARUISSA-N; synonyms (4R,5S)-1,2-dithiane-4,5-diol; 4,5-cis-Dihydroxy-1,2-dithiacyclohexane; 4,5-cis-dihydroxy-1,2-dithiacyclohexane; cis-1,2-dithiane-4,5-diol; KEGG C06484; MetaCyc 45-CIS-DIHYDROXY-12-DITHIACYCLOHEXANE; ChEBI 28059; reaction: H2S2O3 + DTE => H+ + Sulfite + H2S + Oxidized dithioerythritol (rxn11645)
4,6-Diamino-5-formamidopyrimidine (cpd12883): formula C5H7N5O, charge 0, mass 0.0; SMILES Nc1ncnc(N)c1NC=O; InChIKey MVYUVUOSXNYQLL-UHFFFAOYSA-N; synonyms 4,6-Diamino-5-N-formamidopyrimidine; KEGG C06502
Penicilloic acid (cpd12884): formula C8H12N2O4RS, charge -1, mass 260.0; SMILES *[NH2+][C@H](C(=O)[O-])[C@@H]1N[C@@H](C(=O)[O-])C(C)(C)S1; KEGG C06567; BiGG pencilca; reaction: H2O + Penam <=> H+ + Penicilloic acid (rxn07099)
Olivanic acid (cpd12885): formula C9H9NO4RS, charge -1, mass 228.0; SMILES *SC1=C(C(=O)[O-])N2C(=O)[C@@H]([C@H](C)O)[C@H]2C1; KEGG C06663
Monosaccharide (cpd12886): KEGG C06698
Polar amino acid (cpd12887): KEGG C06699
Nonpolar amino acid (cpd12888): KEGG C06700
Polyamine (cpd12889): KEGG C06702
Iron chelate (cpd12891): KEGG C06704
Capsular polysaccharide (cpd12892): KEGG C06705
Lipo-oligosaccharide (cpd12893): KEGG C06706
Teichoic acid (cpd12894): KEGG C06707
Xenobiotic (cpd12895): KEGG C06708
Feruloyl-polysaccharide (cpd12898): KEGG C06741; reaction: H2O + Feruloyl-polysaccharide <=> Ferulate + Glycan (rxn07229)
Poly(ADPribose) (cpd12899): formula C15H19N5O13P2R2, charge -2, mass 543.0; KEGG C06743
3-Deoxyoctulosonyl-lipopolysaccharide (cpd12900): KEGG C06744; reaction: H2O + 3-Deoxyoctulosonyl-lipopolysaccharide <=> KDO + LPS (rxn07021)
(1,4)-beta-D-Glucuronan (cpd12901): KEGG C06750
Tetrasaccharide (cpd12903): KEGG C06768
Colestipol (cpd12931): formula C11H31ClN5O, charge 3, mass 281.0; synonyms Epichlorohydrin-tetraethylenepentamine polymer; KEGG C06925
Lypressin (cpd12991): formula C46H67N13O12S2, charge 2, mass 1056.0; SMILES NC(=O)CCC1NC(=O)C(Cc2ccccc2)NC(=O)C(Cc2ccc(O)cc2)NC(=O)C([NH3+])CSSCC(C(=O)N2CCCC2C(=O)NC(CCCC[NH3+])C(=O)NCC(N)=O)NC(=O)C(CC(N)=O)NC1=O; InChIKey BJFIDCADFRDPIO-UHFFFAOYSA-P; synonyms 8-L-Lysine vasopressin; LVP; Lys-vasopressin; KEGG C07105
(1->3)-beta-D-Galactans (cpd13046): formula C18H32O16, charge 0, mass 504.0; synonyms (1->3)-beta-D-Galactopyranans; KEGG C07283
[Arabino-galacto-(1->6)]-(1->3)-beta-D-galactans (cpd13047): formula C29H48O23, charge 0, mass 766.0; KEGG C07286
Dihydrofurano derivative (cpd13048): KEGG C07291; reaction: NADPH + O2 + H+ + 7-O-Methylluteone <=> H2O + NADP + Dihydrofurano derivative (rxn06956)
Cutin (cpd13051): KEGG C07299; reaction: H2O + Cutin <=> Cutin monomer (rxn06970)
Cutin monomer (cpd13052): KEGG C07300; reaction: H2O + Cutin <=> Cutin monomer (rxn06970)
Sucralfate (cpd13055): formula C12H14O11R8, charge 0, mass 342.0; SMILES *OC[C@H]1O[C@@](CO*)(O[C@H]2O[C@H](CO*)[C@@H](O*)[C@H](O*)[C@H]2O*)[C@@H](O*)[C@@H]1O*; KEGG C07314
Nitrazepam (cpd13083): formula C15H11N3O3, charge 0, mass 281.0; SMILES O=C1CN=C(c2ccccc2)c2cc([N+](=O)[O-])ccc2N1; InChIKey KJONHKAYOJNZEC-UHFFFAOYSA-N; KEGG C07487
Etanercept (cpd13195): KEGG C07897
Interferon alfa-2a (cpd13196): synonyms Interferon alpha-2A; KEGG C07900
Interferon beta-1b (cpd13197): KEGG C07901
Interferon gamma-1b (cpd13198): KEGG C07902
Aldesleukin (cpd13199): synonyms Interleukin-2; KEGG C07903
Botulin A (cpd13218): synonyms Botulinum toxin type A; KEGG C07946
Benzalkonium chloride (cpd13267): formula C9H13ClNR, charge 0, mass 35.0; SMILES *[N+](C)(C)Cc1ccccc1.[Cl-]; synonyms Parasterol; KEGG C08037
Povidone-iodine (cpd13269): formula C6H9I2NOR2, charge 0, mass 367.0; synonyms Polyvinylpyrrolidone-iodine complex; KEGG C08043
Thyroid (cpd13319): KEGG C08215
Fucoidan (cpd13332): formula C18H27O21R4S3, charge -3, mass 679.0; KEGG C08253
Agar (cpd13334): KEGG C08815
Carrageenan (cpd13335): KEGG C08818
Cholla gum (cpd13336): KEGG C08820
Gum arabic (cpd13337): KEGG C08822
Gum ghatti (cpd13338): KEGG C08824
Gum karaya (cpd13339): KEGG C08826
Tragacanth (cpd13340): synonyms Gum tragacanth; KEGG C08827
Mesquite gum (cpd13341): KEGG C08828
Assert (cpd13343): synonyms 2-[4,5-Dihydro-4-methyl-4-(1-methylethyl)-5-oxo-1H-imidazol-2-yl]-4(or 5)-methylbenzoic acid methyl ester; 2-[4,5-dihydro-4-methyl-4-(1-methylethyl)-5-oxo-1H-imidazol-2-yl]- 4(or 5)-methylbenzoic acid methyl ester; Imazamethabenz; Imazamethabenz-methyl; KEGG C11083
[Dihydroxymethylglutaryl-CoA reductase (NADPH)] (cpd13345): KEGG C11137
3,5,3'-Triiodophenylpyruvate (cpd13346): 
[Dihydroxymethylglutaryl-CoA reductase (NADPH)] phosphate (cpd13347): KEGG C11139
Polybrene (cpd13355): formula C13H32Br2N2, charge 2, mass 374.0; synonyms Hexadimethrine bromide; KEGG C11205
Bacterio-chlorophyll c (cpd13357): formula C45H51MgN4O4R3, charge 1, mass 738.0; synonyms Bacterio-chlorophyll d; Bacterio-chlorophyll e; CPD-9092; a bacteriochlorophyll c; bacteriochlorophyll c; KEGG C11244; MetaCyc CPD-9092; reaction: H+ + Farnesyldiphosphate + CPD-18867 <=> PPi + Bacterio-chlorophyll c (rxn43027)
Solutol HS 15 (cpd13361): formula C20H40O4, charge 0, mass 344.0; KEGG C11317
Gentamicin sulfate (cpd13362): formula C19H42N5O11R2S, charge 3, mass 546.0; SMILES *[NH2+][C@H](*)[C@@H]1CC[C@@H]([NH3+])[C@@H](O[C@H]2[C@H](O)[C@@H](O[C@H]3OC[C@](C)(O)[C@H]([NH2+]C)[C@H]3O)[C@H]([NH3+])C[C@@H]2[NH3+])O1.O=S(=O)([O-])[O-]; synonyms Gentamicin C complex sulfate; Gentamycin sulfate; KEGG C11334
Formyl-L-methionyl peptide (cpd13364): formula C12H16N4O6R3S, charge -1, mass 347.0; SMILES *[C@H](NC(=O)[C@H](*)NC(=O)[C@H](*)NC(=O)C(CCSC)NC=O)C(=O)[O-]; synonyms FORMYL-L-METHIONYL-PEPTIDE; KEGG C11439; reaction: H2O + Formyl-L-methionyl peptide <=> Formate + Methionyl peptide (rxn06947)
Methionyl peptide (cpd13365): formula C11H17N4O5R3S, charge 0, mass 319.0; SMILES *[C@H](NC(=O)[C@H](*)NC(=O)[C@H](*)NC(=O)C([NH3+])CCSC)C(=O)[O-]; synonyms METHIONYL-PEPTIDE; KEGG C11440; reaction: H2O + Formyl-L-methionyl peptide <=> Formate + Methionyl peptide (rxn06947)
Acetyl-[pcp] (cpd13366): formula C2H3ORS, charge 0, mass 76.0; KEGG C11444
3-Amino-3-(5-chloro-3,4-dihydroxyphenyl)propanoyl-[pcp] (cpd13367): formula C9H10ClNO3RS, charge 1, mass 247.0; SMILES *SC(=O)C[C@H]([NH3+])c1cc(O)c(O)c(Cl)c1; synonyms (3S)-3-Amino-3-(3-chloro-4,5-dihydroxyphenyl)propanoyl-[peptidyl-carrier protein SgcC2]; KEGG C11449; reaction: O2 + FADH2 + (3S)-3-Amino-3-(3-chloro-4-hydroxyphenyl)propanoyl-[peptidyl-carrier protein SgcC2] <=> H2O + FAD + 3-Amino-3-(5-chloro-3,4-dihydroxyphenyl)propanoyl-[pcp] (rxn40465)
3,4-Dihydroxy-L-phenylalanyl-[pcp] (cpd13368): formula C9H10NO3RS, charge 0, mass 213.0; KEGG C11463
5-Chloro-3,4-dihydroxy-L-phenylalanyl-[pcp] (cpd13369): formula C9H9ClNO3RS, charge 0, mass 247.0; KEGG C11464
Diphospho-myo-inositol polyphosphate (cpd13374): KEGG C11524; reaction: H2O + Diphospho-myo-inositol polyphosphate <=> Phosphate + myo-Inositol polyphosphate (rxn06967)
myo-Inositol polyphosphate (cpd13375): KEGG C11525; reaction: H2O + Diphospho-myo-inositol polyphosphate <=> Phosphate + myo-Inositol polyphosphate (rxn06967)
Poly[(R)-3-hydroxyoctanoate]n (cpd13378): formula C8H14O2R2, charge 0, mass 144.0; synonyms Poly[(R)-3-hydroxyoctanoate]n-x; KEGG C11549
Poly[(R)-3-hydroxyoctanoate]x (cpd13379): formula C8H14O2R2, charge 0, mass 144.0; KEGG C11550; reaction: H2O <=> Poly[(R)-3-hydroxyoctanoate]x (rxn06973)
Poly[(R)-3-hydroxybutanoate]n (cpd13380): formula C4H6O2R2, charge 0, mass 88.0; synonyms Poly[(R)-3-hydroxybutanoate]n-x; KEGG C11551
[Heparan sulfate]-glucosamine 3-sulfate (cpd13382): formula C18H27N2O27RS4, charge -4, mass 836.0; KEGG C11553; reaction: 3-phosphoadenylylsulfate + Heparan sulfate alpha-D-glucosaminide <=> Adenosine 3-5-bisphosphate + H+ + [Heparan sulfate]-glucosamine 3-sulfate (rxn06975)
Glycoprotein with the oligosaccharide chain attached by N-glycosyl linkage to protein L-asparagine (cpd13386): formula C21H32N5O13R3, charge 0, mass 565.0; SMILES *NC(=O)[C@H](CC(=O)N[C@@H]1O[C@H](CO)[C@@H](O[C@@H]2O[C@H](CO)[C@@H](O*)[C@H](O)[C@H]2NC(C)=O)[C@H](O)[C@H]1NC(C)=O)NC(*)=O; KEGG C11572; reaction: Protein asparagine + Oligosaccharide-PP-Dol <=> Dolichyl diphosphate + Glycoprotein with the oligosaccharide chain attached by N-glycosyl linkage to protein L-asparagine (rxn06620)
Polymyxin B (cpd13387): formula C55H100N16O13R, charge 5, mass 1188.0; SMILES *CC(C)CCCCC(=O)N[C@@H](CC[NH3+])C(=O)N[C@H](C(=O)N[C@@H](CC[NH3+])C(=O)N[C@H]1CCNC(=O)[C@H]([C@@H](C)O)NC(=O)[C@H](CC[NH3+])NC(=O)[C@H](CC[NH3+])NC(=O)[C@H](CC(C)C)NC(=O)[C@@H](Cc2ccccc2)NC(=O)[C@H](CC[NH3+])NC1=O)[C@@H](C)O; synonyms Polymyxin_B; KEGG C11612; MetaCyc CPD-19297
Polymyxin B sulfate (cpd13388): formula C55H100N16O17RS, charge 3, mass 1285.0; synonyms Polymixin B sulfate; KEGG C11613
Prenyl-Cys methyl esters (cpd13389): formula C12H19N3O4R2S, charge 0, mass 303.0; KEGG C11614
Triton X-100 (cpd13390): formula C16H26O2, charge 0, mass 250.0; SMILES CC(C)(C)CC(C)(C)c1ccc(OCCO)cc1; InChIKey JYCQQPHGFMYQCF-UHFFFAOYSA-N; synonyms alpha-(4-(1,1,3,3-Tetramethylbutyl)phenyl)-omega-hydroxypoly(oxy- 1,2-ethanediyl); alpha-(4-(1,1,3,3-Tetramethylbutyl)phenyl)-omega-hydroxypoly(oxy-1,2-ethanediyl); KEGG C11623; MetaCyc CPD-7988
Penillic acid (cpd13395): formula C9H10N2O4RS, charge -1, mass 242.0; SMILES *C1=[NH+]C(C(=O)[O-])C2SC(C)(C)[C@H](C(=O)[O-])N12; KEGG C11746
Penicillenic acid (cpd13396): formula C9H11N2O4S, charge -1, mass 242.0; SMILES CC(C)(S)[C@H](N/C=C1/N=COC1=O)C(=O)[O-]; InChIKey LJJFZCGLRICWLJ-MXTDHUQFSA-M; synonyms 3-Mercapto-N-[(5-oxo-4(5H)-oxazolylidene)methyl]-valine; KEGG C11747
6-Methylpenicillin (cpd13397): formula C10H12N2O4RS, charge -1, mass 257.0; SMILES *C(=O)N[C@]1(C)C(=O)N2[C@@H](C(=O)[O-])C(C)(C)S[C@@H]21; KEGG C11756
Cyclic amide (cpd13399): KEGG C11824; reaction: H2O + Cyclic amidines <=> NH3 + Cyclic amide (rxn07058)
[GlcNAc-(1->4)-Mur2Ac(oyl-L-Ala-g-D-Glu-L-Lys-D-Ala-D-Ala)]n- diphosphoundecaprenol (cpd13400): formula C133H216N16O45P2, charge -4, mass 1874.0; synonyms [GlcNAc-(1->4)-Mur2Ac(oyl-L-Ala-g-D-Glu-L-Lys-D-Ala-D-Ala)]n+1- diphosphoundecaprenol; [GlcNAc-(1->4)-Mur2Ac(oyl-L-Ala-g-D-Glu-L-Lys-D-Ala-D-Ala)]n+1-diphosphoundecaprenol; [GlcNAc-(1->4)-Mur2Ac(oyl-L-Ala-g-D-Glu-L-Lys-D-Ala-D-Ala)]n-diphosphoundecaprenol; [GlcNAc-(1->4)-Mur2Ac(oyl-L-Ala-gamma-D-Glu-L-Lys-D-Ala-D-Ala)]n+1-diphosphoundecaprenol; [GlcNAc-(1->4)-Mur2Ac(oyl-L-Ala-gamma-D-Glu-L-Lys-D-Ala-D-Ala)]n-diphosphoundecaprenol; KEGG C11826